Organism: Pseudomonas aeruginosa PAO1
General function: Involved in ATP binding
Specific function: Catalyzes two reactions:the first one is the production of beta-formyl glycinamide ribonucleotide (GAR) from formate, ATP and beta GAR; the second, a side reaction, is the production of acetyl phosphate and ADP from acetate and ATP

Gene Ontology:
Function: adenyl nucleotide binding; adenyl ribonucleotide binding; ATP binding; binding; catalytic activity; cation binding; glycine hydroxymethyltransferase activity; hydroxymethyl-, formyl- and related transferase activity; ion binding; magnesium ion binding; metal ion binding; methyltransferase activity; nucleoside binding; purine nucleoside binding; transferase activity; transferase activity, transferring one-carbon groups
Process: cellular nitrogen compound metabolic process; metabolic process; nitrogen compound metabolic process; nucleobase, nucleoside and nucleotide metabolic process; nucleobase, nucleoside, nucleotide and nucleic acid metabolic process; nucleoside phosphate metabolic process; nucleotide metabolic process; purine nucleotide biosynthetic process; purine nucleotide metabolic process; purine ribonucleotide biosynthetic process

Protein: Phosphoribosylglycinamide formyltransferase 2 (purT, PA3751); also called GART 2, 5'-phosphoribosylglycinamide transformylase 2, Formate-dependent GAR transformylase, GAR transformylase 2